Thiamine diphosphate biosynthesis in Saccharolobus solfataricus (strain ATCC 35092 / DSM 1617 / JCM 11322 / P2) (Sulfolobus solfataricus)

Class: Cofactor biosynthesis

Member: Thiamine thiazole synthase, gene thi4 (SSO0436), UniProt Q97ZY5, EC 2.4.2.59
  hydrogen sulfide + glycine + NAD(+) = ADP-5-ethyl-4-methylthiazole-2-carboxylate + nicotinamide + 3 H2O + H(+) [RHEA:55704]
  Cofactors: Fe(2+)
  Function: Involved in the biosynthesis of the thiazole moiety of thiamine. Catalyzes the conversion of NAD and glycine to adenosine diphosphate 5-(2-hydroxyethyl)-4-methylthiazole-2-carboxylate (ADT), an adenylated thiazole intermediate, using free sulfide as a source of sulfur.
  Evidence for the pathway: by sequence model
Member: Phosphomethylpyrimidine synthase 1, gene thiC1 (SSO1324), UniProt Q97YJ8, EC 4.1.99.17
  5-amino-1-(5-phospho-beta-D-ribosyl)imidazole + S-adenosyl-L-methionine = 4-amino-2-methyl-5-(phosphooxymethyl)pyrimidine + CO + 5'-deoxyadenosine + formate + L-methionine + 3 H(+) [RHEA:24840]
  Cofactors: [4Fe-4S] cluster
  Function: Catalyzes the synthesis of the hydroxymethylpyrimidine phosphate (HMP-P) moiety of thiamine from aminoimidazole ribotide (AIR) in a radical S-adenosyl-L-methionine (SAM)-dependent reaction.
  Evidence for the pathway: by sequence model
Member: Phosphomethylpyrimidine synthase 2, gene thiC2 (SSO1941), UniProt Q97X14, EC 4.1.99.17
  5-amino-1-(5-phospho-beta-D-ribosyl)imidazole + S-adenosyl-L-methionine = 4-amino-2-methyl-5-(phosphooxymethyl)pyrimidine + CO + 5'-deoxyadenosine + formate + L-methionine + 3 H(+) [RHEA:24840]
  Cofactors: [4Fe-4S] cluster
  Evidence for the pathway: by sequence model
Member: Probable tRNA sulfurtransferase, gene thiI (SSO0333), UniProt Q980G6, EC 2.8.1.4
  [ThiI sulfur-carrier protein]-S-sulfanyl-L-cysteine + a uridine in tRNA + 2 reduced [2Fe-2S]-[ferredoxin] + ATP + H(+) = [ThiI sulfur-carrier protein]-L-cysteine + a 4-thiouridine in tRNA + 2 oxidized [2Fe-2S]-[ferredoxin] + AMP + diphosphate [RHEA:24176]
  [ThiS sulfur-carrier protein]-C-terminal Gly-Gly-AMP + S-sulfanyl-L-cysteinyl-[cysteine desulfurase] + AH2 = [ThiS sulfur-carrier protein]-C-terminal-Gly-aminoethanethioate + L-cysteinyl-[cysteine desulfurase] + A + AMP + 2 H(+) [RHEA:43340]
  Location: Cytoplasm
  Evidence for the pathway: by sequence model
